HIC2 (hypermethylated in cancer 2)
Signalling relations curated in SPIKE. Organism: Homo sapiens.

Upstream: MYC activates (+) HIC2 by transcription regulation. MYC putative target genes [Zeller 2006, PMID 17093053]
Interacts with: PDK2 (IP) [PMID 16169070]